Organism: Homo sapiens
Source: UniProt family, family

Members (5):
1. PTEN, TNS1, TNS2, TNS3, TNS4

Category: PTEN phosphatase protein